Transcription factor: Peg3 (paternally expressed 3)
Species: Mus musculus
Database: TRRUST v2
Content: regulatory links found by sentence-based text mining and checked by hand

Activated targets (1):
- Zim1 (zinc finger, imprinted 1): PMID 25265264
